Neddylation dependent and independent activities of MLN4924
MLN4924: additional activities beyond neddylation inhibition. Qiyin Zhou, et al. Mol Cell Oncol. 2019;6(5):e1618174. PMC6736204, F1

Neddylation dependent and independent activities of MLN4924. (1) Inactivating CRL (Cullin-RING ligase) E3: MLN4924 inactivates CRLs by blocking cullin neddylation to cause the accumulation of a number of tumor suppressor proteins, leading to growth suppression via inducing growth arrest, apoptosis, senescence, or autophagy in a variety of cancer cell lines. (2) Inducing EGFR (epidermal growth factor receptor) dimerization: MLN4924 activates EGFR by triggering its dimerization to activates its downstream RAS/MAPK pathway to promotes tumor sphere formation and wound healing, and PI3K/AKT1 pathway to inhibits ciliogenesis, respectively. (3) Inducing PKM2 (M2 isoform of pyruvate kinase) tetramerization: MLN4924 activates PKM2 via promoting its tetramerization to increase glycolysis.
